HPV E6 to PTEN-PIP3-AKT signaling pathway
KEGG network element N00353, Homo sapiens
Type: Pathogen

[Definition]
E6 -| SLC9A3R1 -> PTEN

[Steps]
1. E6 (Alphapapillomavirus protein E6) inhibits SLC9A3R1 (NHERF1).
2. SLC9A3R1 activates PTEN.

[Perturbants]
  K21807 (E6)  E6; HPV protein E6

[Genes]
  SLC9A3R1; SLC9A3 regulator 1 (GeneID 9368)
  PTEN; phosphatase and tensin homolog (GeneID 5728)

[Network maps]
  Human papillomavirus (HPV) (nt06166)

[Pathways]
  Human papillomavirus infection (hsa05165)

[Diseases]
  Cervical cancer (H00030)

[References]
  James CD and Roberts S. Viral Interactions with PDZ Domain-Containing Proteins-An Oncogenic Trait? Pathogens 5:8 (2016) PMID:26797638
  Accardi R et al. E6 and E7 from human papillomavirus type 16 cooperate to target the PDZ protein Na/H exchange regulatory factor 1. J Virol 85:8208-16 (2011) PMID:21680517
  Subbaiah VK et al. PDZ domains: the building blocks regulating tumorigenesis. Biochem J 439:195-205 (2011) PMID:21954943
